ZNF610 (Homo sapiens): relations recorded in Comparative Toxicogenomics Database
Pathway Commons computed the links between genes from records about chemicals. Many just mean that two genes share a chemical or a treatment in the cited papers.

ZNF610 has its expression controlled by NOG [PMID 27188386].
ZNF610 has its state changed by AQP7 [PMID 11972053, 32406909]; AQP9 [PMID 11972053, 19341753, 32406909]; AS3MT [PMID 28537708, 32406909]; CTSL [PMID 23968587, 32406909]; GSTO1 [PMID 16930657, 32406909]; PNP [PMID 12928150, 19248796, 32406909]; SLCO1B1 [PMID 16479312, 32406909].
ZNF610 is affected by 17beta-estradiol [PMID 22574217]; Arsenic [PMID 25304211]; CGP 52608 [PMID 28238834]; aflatoxin B1 [PMID 30157460]; aristolochic acid A [PMID 33212167]; arsenite(3-) [PMID 32406909]; avobenzone [PMID 31016361]; benzo[a]pyrene [PMID 27901495]; bisphenol A [PMID 31715268]; cadmium atom [PMID 35301059]; dorsomorphin [PMID 27188386]; nickel sulfate [PMID 22714537]; phenylmercury acetate [PMID 26272509, 27188386]; sodium arsenite [PMID 34032870]; trichostatin A [PMID 24935251]; valproic acid [PMID 23179753, 24935251, 25979313, 28001369].
ZNF610 is in a complex with G3BP1; RORA.